Organism: Homo sapiens
Source: CORUM
Cell line: T24 cells; HeLa cells
Purification: coimmunoprecipitation; fluorescence microscopy
Reference: PMID 16732327

Subunits (3):
- NDC80 (NDC80 kinetochore complex component): Kinetochore protein NDC80 homolog
- ZW10 (zw10 kinetochore protein): Centromere/kinetochore protein zw10 homolog
- ZWINT (ZW10 interacting kinetochore protein): Outer kinetochore KNL1 complex subunit ZWINT

Complex: NDC80-ZW10-ZWINT complex
In mitotic cells, NDC80 (HEC1) transiently forms complexes with ZWINT and ZW10 in a temporal and spatial manner. HEC1 and ZWINT co-localize at kinetochores beginning at prophase; ZW10 joins them later at prometa-phase. Inhibition of complex formation causes chromosome missegregation, spindle checkpoint failure, and eventually cell death upon cytokinesis.
Synonyms: HEC1-ZW10-ZWINT complex
Functions: kinetochore; chromosome segregation; attachment of mitotic spindle microtubules to kinetochore
